Organism: Synechococcus sp. (strain JA-3-3Ab) (Cyanobacteria bacterium Yellowstone A-Prime)

Sub-pathway: L-seryl-tRNA(Sec) from L-serine and tRNA(Sec)
Step 1 of 1: Serine--tRNA ligase, gene serS (CYA_0247), UniProt Q2JXL1, EC 6.1.1.11
  tRNA(Ser) + L-serine + ATP = L-seryl-tRNA(Ser) + AMP + diphosphate + H(+) [RHEA:12292]
  tRNA(Sec) + L-serine + ATP = L-seryl-tRNA(Sec) + AMP + diphosphate + H(+) [RHEA:42580]
  Location: Cytoplasm
  Evidence for the pathway: by sequence model

Pathway: selenocysteinyl-tRNA(Sec) biosynthesis (aminoacyl-trna biosynthesis) in Synechococcus sp. (strain JA-3-3Ab) (Cyanobacteria bacterium Yellowstone A-Prime).
